SynGO synapse annotation of Dpysl2
Organism: Rattus norvegicus
Type: Gene Ontology causal activity model
Rationale: CRMP2 was shown to interact with CaV2.2 by coIP from synaptosome and hippocampal lysates, and by GST pulldown assays. Confocal microscopy using CRMP2 and CaV2.2 antibodies shows colocalisation of both proteins at synapses. 28/8/2017 Pim - Eperiments on localization are not conclusive in this paper to support term 'presynapse (GO:0098793)'. However, presynaptic annotation comes from: * Cav2.2 is a spcefically presynaptic Ca-channel. The authors seem to suggest that much in the Intro: "The N-type presynaptic Ca2+ channel (CaV2.2) is the predominant source of Ca2+ influx required for neurotransmitter release at immature CNS synapses (1)" * CRMP2 is target to the synapse (See Fig.8a, over-expression of GFP-tagged mouse CRMP2) * CRMP2 regulates SV release (Fig.8) * CRMP2 regulates Glutamate release via Ca2.2 (Fig.9) Together, I allow therefore annotation against term 'presynapse (GO:0098793)'.. Experimental description: Methods "Isolation and Culture of Hippocampal Neurons-Rat hippocampal neuron cultures were prepared from hippocampi dissected from PN1 rats as described (30)." Supplementary Methods "Cloning CRMPs and CaVx channel fragments into pGEX-Glu vectors. Using Vector NTI (v. 11; Invitrogen) software, primers were designed to amplify regions corresponding to intracellular loops of rat CaV2.2 cDNA from P3 rat brain cDNA."

Annotated activities:
1. activity of Dpysl2 [cell-based assay, confocal microscopy, direct assay, immunodetection assay: PMID 19755421]
   occurs in: presynapse (part of hippocampal formation) [PMID 19755421]
2. activity of Dpysl2 [cell-based assay, confocal microscopy, direct assay, immunodetection assay: PMID 19755421]
   occurs in: presynapse (part of brain) [PMID 19755421]
3. activity of Dpysl2 [cell-based assay, confocal microscopy, direct assay, immunodetection assay: PMID 19755421]
   occurs in: presynapse (part of spinal cord) [PMID 19755421]

Gene products: Dpysl2